Bioaccessibility and Bioavailability of Minerals in Relation to a Healthy Gut Microbiome
Bioaccessibility and Bioavailability of Minerals in Relation to a Healthy Gut Microbiome. Viktor Bielik, et al. Int J Mol Sci. 2021 Jul;22(13):6803. PMC8268569, F2a

(A) Simplified model of iron transport via trans-cellular pathway in enterocytes. Dietary iron is absorbed on the apical side of enterocytes [E-AS] in form of ferritin, heme, or as Fe2+. A molecular background behind the uptake of ferritin by enterocytes is not yet clearly understood. Internalized ferritin undergoes degradation in lysosomes and Fe2+ is released. Endocytosis of heme is mediated by HCP1 (haem carrier protein 1). Heme is degraded in endosomes resulting in release of Fe2+. Nutritional iron has to be first reduced from Fe3+ to Fe2+ by ferrireductase DCYTB (duodenal cytochrome b) and it is uptaken as divalent cation by the enterocytes via DMT1 (divalent metal transporter 1), which operate in mode of Fe2+:H+ symporter. Recycling of H+ is maintained by NHE (Na+/H+ xchanger). SCFA (short chain fatty acids) produced by microbiota support the acidification on luminal side of the membrane. Fe2+ is exported from enterocytes on the basolateral side (E-BLS) by FPN1 (ferroportin 1). Released Fe2+ is oxidized by a transmembrane copper-dependent ferroxidase HEPH [hephaestin] to Fe3+, which is utilized by transferrin in circulation. A was modified from Gulec et al. []. (B) Involvement of microbial metabolite signaling in systemic Fe homeostasis. Microbial metabolites DAP (1,3-diaminopropane) and reuterin (3-hydroxypropionaldehyde) inhibit ARNT (aryl hydro-carbon receptor nuclear translocator)–HIF-2α (transcription factor) heterodimerization/translocation. This inhibition results in downregulation of expression of DMT1, DcytB and FPN genes, which encode for the key components of Fe homeostasis and Fe2+ transport in enterocytes. Moreover, microbial metabolites DAP and propionate inhibit HIF-2α expression, thus influencing expression of Fe homeostatic factors/transporters.

Automatic matches of the figure's words to Homo sapiens gene names (unchecked): CYBRD1, DMRT1, SLC11A2, CHMP2B, SLC40A1, HEPH, SLC9C1, CENPF, PRMT1, PDE7A, SLC46A1, CYCSP51
